Nogales2020 - Genome-scale metabolic network of Pseudomonas putida (iJN1462) (BioModels BIOMD0000001093): Transport reactions (part 7 of 7)
Organism: Pseudomonas putida
826 reactions and 461 genes.
The model assigns no subsystems; reactions are grouped by the KEGG pathway of their KEGG reaction, so a group may be only a fragment of its pathway.

reaction | equation | compartment | EC | gene rule | PMID
BTDDtex: Butanediol transporter  external | R R 2 3 Butanediol [extracellular space] <-> R R 2 3 Butanediol [periplasm] | several | - | - | -
BTDDtpp: Butanediol  pasive diffusion | R R 2 3 Butanediol [periplasm] <-> R R 2 3 Butanediol [cytosol] | several | - | - | -
BTNtex: Biotin transport via diffusion (extracellular to periplasm) | Biotin [extracellular space] <-> Biotin [periplasm] | several | - | - | -
BTNt2ipp: Biotin transport via proton symport (periplasm) | Biotin [periplasm] + H+ [periplasm] -> Biotin [cytosol] + H+ [cytosol] | several | - | - | -
BUTSO3tex: Butanesulfonate transport via diffusion (extracellular to periplasm) | Butanesulfonate [extracellular space] <-> Butanesulfonate [periplasm] | several | - | oprE [PP_0234] | -
BUTSO3abcpp: Butanesulfonate transport via ABC system (periplasm) | ATP [cytosol] + Butanesulfonate [periplasm] + H2O [cytosol] -> ADP [cytosol] + Butanesulfonate [cytosol] + H+ [cytosol] + Phosphate [cytosol] | several | - | (ssuA [PP_0237] and ssuB [PP_0240] and ssuC [PP_0239]) or (tauA [PP_0233] and tauB-II [PP_0232] and tauC [PP_0231]) | -
DGUDBUTNtex: 1 4 Diguanidinobutane transport via diffusion  extracellular to periplasm | 1 4 Diguanidinobutane [extracellular space] <-> 1 4 Diguanidinobutane [periplasm] | several | - | - | -
DGUDBUTNabcpp: 1 4 Diguanidinobutane transport via ABC system  periplasm | ATP [cytosol] + 1 4 Diguanidinobutane [periplasm] + H2O [cytosol] -> ADP [cytosol] + 1 4 Diguanidinobutane [cytosol] + H+ [cytosol] + Phosphate [cytosol] | several | - | - | -
CHORtex: Chorismate transport via diffusion  extracellular to periplasm | Chorismate [extracellular space] <-> Chorismate [periplasm] | several | - | - | -
CHORt2rpp: Chorismate reversible transport via proton symport  periplasm | Chorismate [periplasm] + H+ [periplasm] <-> Chorismate [cytosol] + H+ [cytosol] | several | - | - | -
CINNMtex: Cinnamic acid transport  diffusion  extra organism | Trans-Cinnamate [extracellular space] <-> Trans-Cinnamate [periplasm] | several | - | - | -
CINNMtpp: Cinnamic acid transport  diffusion  periplasm | Trans-Cinnamate [cytosol] <-> Trans-Cinnamate [periplasm] | several | - | - | -
CITtex: Citrate transport via diffusion (extracellular to periplasm) | Citrate [extracellular space] <-> Citrate [periplasm] | several | - | opdH [PP_1419] or PP_2058 | -
CITt4pp_1: Citrate transport via sodium symport  periplasm | Citrate [periplasm] + Sodium [periplasm] -> Citrate [cytosol] + Sodium [cytosol] | several | - | PP_1416 and PP_1417 and PP_1418 | -
CLtex: Chloride (Cl-1) transport via diffusion (extracellular to periplasm) | Chloride [extracellular space] <-> Chloride [periplasm] | several | - | - | -
CLt3_2pp: Chloride transport out via proton antiport (2:1) (periplasm) | 2 Chloride [periplasm] + H+ [cytosol] -> 2 Chloride [cytosol] + H+ [periplasm] | several | - | PP_3959 | -
CMCBTFtonex: Carboxymycobactin transport via ton system  extracellular | Iron(III) chelated carboxymycobactin T (R=8 carbon, final carbon is carboxyl group) [extracellular space] + H+ [periplasm] -> Iron(III) chelated carboxymycobactin T (R=8 carbon, final carbon is carboxyl group) [periplasm] + H+ [cytosol] | several | - | PP_2590 and (exbB [PP_5306] and exbD [PP_5307] and tonB [PP_5308]) | -
CMCBTFabcpp: Carboxymycobactin transport via ABC system  periplasm | ATP [cytosol] + Iron(III) chelated carboxymycobactin T (R=8 carbon, final carbon is carboxyl group) [periplasm] + H2O [cytosol] -> ADP [cytosol] + Iron(III) chelated carboxymycobactin T (R=8 carbon, final carbon is carboxyl group) [cytosol] + H+ [cytosol] + Phosphate [cytosol] | several | - | ((PP_2593 or fatD [PP_2594]) and PP_2592 and fatB [PP_2591]) or (PP_2417 and PP_2416 and PP_2418) | -
CMCBTFtpp: Carboxymycobactin secretion  to periplasm | Carboxymycobactin T (R=8 carbon, final carbon is carboxyl group) [cytosol] + H+ [periplasm] -> Carboxymycobactin T (R=8 carbon, final carbon is carboxyl group) [periplasm] + H+ [cytosol] | several | - | - | -
CMCBTFtex: Carboxymycobactin secretion  to extracellular | Carboxymycobactin T (R=8 carbon, final carbon is carboxyl group) [periplasm] + H+ [periplasm] -> Carboxymycobactin T (R=8 carbon, final carbon is carboxyl group) [extracellular space] + H+ [cytosol] | several | - | - | -
CO2tex: CO2 transport via diffusion (extracellular to periplasm) | CO2 [extracellular space] <-> CO2 [periplasm] | several | - | PP_s0001 | -
CO2tpp: CO2 transporter via diffusion (periplasm) | CO2 [periplasm] <-> CO2 [cytosol] | several | - | PP_s0001 | -
COLIPAabcpp_kt: Core oligosaccharide lipid A transport via ABC system  periplasm | ATP [cytosol] + H2O [cytosol] + Lipopolysaccharide core Pputida [cytosol] -> ADP [cytosol] + H+ [cytosol] + Lipopolysaccharide core Pputida [periplasm] + Phosphate [cytosol] | several | - | msbA [PP_4935] | -
CONFRLtex: Conyferyl alcohol transport via diffusion  extracellular to periplasm | Coniferol [extracellular space] <-> Coniferol [periplasm] | several | - | - | -
CONFRLtpp: Conyferyl alcohol transport via diffusion   periplasm | Coniferol [periplasm] <-> Coniferol [cytosol] | several | - | - | -
COt_1: Co transport via diffusion (extracellular to periplasm) | Carbon monoxide [extracellular space] <-> Carbon monoxide [periplasm] | several | - | PP_s0001 | -
Cotpp: Co transport via diffusion (periplasm to cytosol) | Carbon monoxide [periplasm] <-> Carbon monoxide [cytosol] | several | - | PP_s0001 | -
DALAtex: D-Alanine transport via diffusion (extracellular to periplasm) | D-Alanine [extracellular space] <-> D-Alanine [periplasm] | several | - | - | -
DALAabcpp: D-alanine transport via ABC peptide transporter | D-Alanine [periplasm] + ATP [cytosol] + H2O [cytosol] -> ADP [cytosol] + D-Alanine [cytosol] + H+ [cytosol] + Phosphate [cytosol] | several | - | livF-II [PP_4863] and braF [PP_4864] and braD [PP_4866] and PP_4867 and braE [PP_4865] | -
DALAt2pp: D-alanine transport in via proton symport (periplasm) | D-Alanine [periplasm] + H+ [periplasm] -> D-Alanine [cytosol] + H+ [cytosol] | several | - | cycA [PP_4840] | -
DAPtex: 1,5-Diaminopentane transport via diffusion (extracellular to periplasm) | 1,5-Diaminopentane [extracellular space] <-> 1,5-Diaminopentane [periplasm] | several | - | - | -
15DAPabcpp: Cadaverine transport via ABC system  periplasm | 1,5-Diaminopentane [periplasm] + ATP [cytosol] + H2O [cytosol] -> 1,5-Diaminopentane [cytosol] + ADP [cytosol] + H+ [cytosol] + Phosphate [cytosol] | several | - | - | -
DARGtex: D arginine transport via diffusion  extracellular to periplasm | D-Arginine [extracellular space] <-> D-Arginine [periplasm] | several | - | - | -
DARGabcpp: D arginine transport via ABC system  periplasm | D-Arginine [periplasm] + ATP [cytosol] + H2O [cytosol] -> ADP [cytosol] + D-Arginine [cytosol] + H+ [cytosol] + Phosphate [cytosol] | several | - | - | -
DASNtex: D asparagine transport via diffusion  extracellular to periplasm | D Asparagine [extracellular space] <-> D Asparagine [periplasm] | several | - | - | -
DASNabcpp: D asparagine transport via ABC system  periplasm | D Asparagine [periplasm] + ATP [cytosol] + H2O [cytosol] -> ADP [cytosol] + D Asparagine [cytosol] + H+ [cytosol] + Phosphate [cytosol] | several | - | - | -
DCAtex: Decanoate transport via diffusion (extracellular to periplasm) | Decanoate (n-C10:0) [extracellular space] -> Decanoate (n-C10:0) [periplasm] | several | - | PP_1689 | -
FACOAL100t2pp: Fatty-acid-CoA ligase (decanoate transport via vectoral Co-A coupling) | ATP [cytosol] + CoA [cytosol] + Decanoate (n-C10:0) [periplasm] + H+ [periplasm] -> AMP [cytosol] + Decanoyl-CoA (n-C10:0CoA) [cytosol] + H+ [cytosol] + Diphosphate [cytosol] | several | - | (fadD-I [PP_4549] or fadD-II [PP_4550]) or PP_2213 | -
DDCAtexi: Fatty acid (dodecanoate) transport via facilitated irreversible diffusion (extracellular to periplasm) | Dodecanoate (n-C12:0) [extracellular space] -> Dodecanoate (n-C12:0) [periplasm] | several | - | PP_1689 | -
FACOAL120t2pp: Fatty-acid-CoA ligase (dodecanoate transport via vectoral Co-A coupling) | ATP [cytosol] + CoA [cytosol] + Dodecanoate (n-C12:0) [periplasm] + H+ [periplasm] -> AMP [cytosol] + Dodecanoyl-CoA (n-C12:0CoA) [cytosol] + H+ [cytosol] + Diphosphate [cytosol] | several | - | (fadD-I [PP_4549] or fadD-II [PP_4550]) or PP_2213 | -
DNTAep: N N bis 3 5 dinitrotolyl  amine extrusion pump | N N bis 3 5 dinitrotolyl amine [cytosol] + H+ [periplasm] -> N N bis 3 5 dinitrotolyl amine [extracellular space] + H+ [cytosol] | several | - | PP_3425 and mexF [PP_3426] and oprN [PP_3427] | -
DOPAtex: Dopamine transport via diffusion (extracellular to periplasm) | Dopamine [extracellular space] <-> Dopamine [periplasm] | several | - | - | -
DOPAtpp: DOPA transport  periplasm | Dopamine [periplasm] <-> Dopamine [cytosol] | several | - | - | -
DORNtex: D ornithine transport via diffusion  extracellular to periplasm | D-Ornithine [extracellular space] <-> D-Ornithine [periplasm] | several | - | - | -
DORNabcpp: D Ornithine transport via ABC system  periplasm | ATP [cytosol] + H2O [cytosol] + D-Ornithine [periplasm] -> ADP [cytosol] + H+ [cytosol] + D-Ornithine [cytosol] + Phosphate [cytosol] | several | - | PP_0280 and PP_0281 and artJ [PP_0282] and aotP [PP_0283] | -
DPHEtex: D phenylalanine transport via diffusion  extracellular to periplasm | D-phenylalanine [extracellular space] <-> D-phenylalanine [periplasm] | several | - | - | -
DPHEt2rpp: D phenylalanine reversible transport via proton symport  periplasm | H+ [periplasm] + D-phenylalanine [periplasm] <-> H+ [cytosol] + D-phenylalanine [cytosol] | several | - | - | -
DPROtex: D proline transport via diffusion  extracellular to periplasm | D-Proline [extracellular space] <-> D-Proline [periplasm] | several | - | - | -
DPROabcpp: D proline transport via ABC system  periplasm | ATP [cytosol] + H2O [cytosol] + D-Proline [periplasm] -> ADP [cytosol] + H+ [cytosol] + Phosphate [cytosol] + D-Proline [cytosol] | several | - | - | -
DSBAO1: DsbA protein reoxidation reaction (aerobic) | Periplasmic protein disulfide isomerase I (reduced) [periplasm] + Ubiquinone-8 [cytosol] -> Periplasmic protein disulfide isomerase I (oxidized) [periplasm] + Ubiquinol-8 [cytosol] | several | - | (dsbA [PP_0127] and PP_0190) or (dsbA [PP_0127] and dsbB [PP_0809]) | -
DSERtex: D-serine transport via diffusion (extracellular to periplasm) | D-Serine [extracellular space] <-> D-Serine [periplasm] | several | - | - | -
DSERt2pp: D-serine transport in via proton symport (periplasm) | H+ [periplasm] + D-Serine [periplasm] -> H+ [cytosol] + D-Serine [cytosol] | several | - | cycA [PP_4840] | -
DTYRtex: D tyrosine transport via diffusion  extracellular to periplasm | D Tyrosine [extracellular space] <-> D Tyrosine [periplasm] | several | - | - | -
DTYRt2rpp: D tyrosine reversible transport via proton symport  periplasm | H+ [periplasm] + D Tyrosine [periplasm] <-> H+ [cytosol] + D Tyrosine [cytosol] | several | - | - | -
DVALtex: D valine transport via diffusion  extracellular to periplasm | D Valine [extracellular space] <-> D Valine [periplasm] | several | - | - | -
DVALabcpp: D valine transport via ABC system  periplasm | ATP [cytosol] + H2O [cytosol] + D Valine [periplasm] -> ADP [cytosol] + H+ [cytosol] + Phosphate [cytosol] + D Valine [cytosol] | several | - | livF-II [PP_4863] and braF [PP_4864] and braD [PP_4866] and PP_4867 and braE [PP_4865] | -
D_LACtex: D-lactate transport via diffusion (extracellular to periplasm) | D-Lactate [extracellular space] <-> D-Lactate [periplasm] | several | - | - | -
D_LACt2pp: D-lactate transport via proton symport (periplasm) | H+ [periplasm] + D-Lactate [periplasm] <-> H+ [cytosol] + D-Lactate [cytosol] | several | - | lldP [PP_4735] | -
3MBtex: 3-methylbutanoic acid transport via diffusion (extracellular to periplasm) | 3-Methylbutanoic acid [extracellular space] <-> 3-Methylbutanoic acid [periplasm] | several | - | - | -
3MBt2pp: H+/Isovalerate symport (periplasm) | 3-Methylbutanoic acid [periplasm] + H+ [periplasm] -> 3-Methylbutanoic acid [cytosol] + H+ [cytosol] | several | - | - | -
3OXOADPt_ex: 3OXOADPt LPAREN ex RPAREN | 3-Oxoadipate [extracellular space] <-> 3-Oxoadipate [periplasm] | several | - | - | -
3OXOADPt_pp: 3OXOADPt LPAREN pp RPAREN | 3-Oxoadipate [periplasm] + H+ [periplasm] <-> 3-Oxoadipate [cytosol] + H+ [cytosol] | several | - | pcaT [PP_1378] | -
3_4DHBZt2: Protocatechuate outher membrane transport | 3,4-Dihydroxybenzoate [extracellular space] <-> 3,4-Dihydroxybenzoate [periplasm] | several | - | pcaP [PP_1382] | -
3_4DHBZ1t_pp: 3,4DHBZ1t LPAREN pp RPAREN | 3,4-Dihydroxybenzoate [periplasm] + H+ [periplasm] <-> 3,4-Dihydroxybenzoate [cytosol] + H+ [cytosol] | several | - | pcaK [PP_1376] | -
4HBZtex: 4-Hydroxybenzoate transport (extracellular) | 4-Hydroxybenzoate [extracellular space] <-> 4-Hydroxybenzoate [periplasm] | several | - | galP-II [PP_1383] | -
UHBZ1t_pp: UHBZ1t LPAREN pp RPAREN | 4-Hydroxybenzoate [periplasm] + H+ [periplasm] <-> 4-Hydroxybenzoate [cytosol] + H+ [cytosol] | several | - | pcaK [PP_1376] | -
4HPRODCtex: Cis 4 hydroxy L proline transport  extracellular | Cis 4 Hydroxy D proline [extracellular space] <-> Cis 4 Hydroxy D proline [periplasm] | several | - | - | -
4HPRODCabcpp: Cis 4 Hydroxy D proline transport via ABC system | Cis 4 Hydroxy D proline [periplasm] + ATP [cytosol] + H2O [cytosol] -> Cis 4 Hydroxy D proline [cytosol] + ADP [cytosol] + H+ [cytosol] + Phosphate [cytosol] | several | - | yveA [PP_1259] | -
4HPROLTtex: Trans 4 hydroxy L proline transport  extracellular | Trans 4 Hydroxy L proline [extracellular space] <-> Trans 4 Hydroxy L proline [periplasm] | several | - | - | -
4HPROLTabcpp: Trans 4 Hydroxy D proline transport via ABC system | Trans 4 Hydroxy L proline [periplasm] + ATP [cytosol] + H2O [cytosol] -> Trans 4 Hydroxy L proline [cytosol] + ADP [cytosol] + H+ [cytosol] + Phosphate [cytosol] | several | - | yveA [PP_1259] | -
APCt5: Ampicilin  transport out via proton antiport TtgABC system  cytoplasmexternal | Ampicillin [cytosol] + H+ [periplasm] -> Ampicillin [extracellular space] + H+ [cytosol] | several | - | (ttgA [PP_1386] and ttgB [PP_1385] and ttgC [PP_1384]) or (mlaF [PP_0958] and mlaE [PP_0959] and mlaD [PP_0960]) | -
APCtex: Ampicilin transport  extracellular | Ampicillin [extracellular space] <-> Ampicillin [periplasm] | several | - | - | -
APCt6: Ampicilin  transport out via proton antiport TtgABC system  periplasmexternal | Ampicillin [periplasm] + H+ [periplasm] -> Ampicillin [extracellular space] + H+ [cytosol] | several | - | (ttgA [PP_1386] and ttgB [PP_1385] and ttgC [PP_1384]) or (mlaF [PP_0958] and mlaE [PP_0959] and mlaD [PP_0960]) | -
APCtpp: Ampicilin transport  periplasm | Ampicillin [periplasm] -> Ampicillin [cytosol] | several | - | - | -
CUt3: Copper transport out via proton antiport | Cu+ [cytosol] + H+ [extracellular space] -> Cu+ [extracellular space] + H+ [cytosol] | several | - | czcC [PP_5385] and cusB [PP_5386] and cusA [PP_5387] and cusF [PP_5388] | -
CUtex: Copper (Cu+1) transport via diffusion (extracellular to periplasm) | Cu+ [extracellular space] <-> Cu+ [periplasm] | several | - | - | -
CUt2pp: Copper transport out via permease (no H+) | Cu+ [periplasm] -> Cu+ [cytosol] | several | - | - | -
FALDep: Formaldehyde extrusion pump | Formaldehyde [cytosol] + H+ [periplasm] -> Formaldehyde [extracellular space] + H+ [cytosol] | several | - | PP_3425 and mexF [PP_3426] and oprN [PP_3427] | -
FALDtex: Formaldehyde transport via diffusion (extracellular to periplasm) | Formaldehyde [extracellular space] <-> Formaldehyde [periplasm] | several | - | - | -
FALDtpp: Formaldehyde transport via diffusion (periplasm) | Formaldehyde [periplasm] <-> Formaldehyde [cytosol] | several | - | - | -
FALDtpp2: Formaldehyde extrusion  pp | Formaldehyde [cytosol] + H+ [periplasm] -> Formaldehyde [periplasm] + H+ [cytosol] | several | - | PP_3658 or PP_2647 | -
INDOLEt5: Indole transport out via proton antiport  cytosolexternal | H+ [periplasm] + Indole [cytosol] -> H+ [cytosol] + Indole [extracellular space] | several | - | (ttgA [PP_1386] and ttgB [PP_1385] and ttgC [PP_1384]) or (mlaF [PP_0958] and mlaE [PP_0959] and mlaD [PP_0960]) | -
INDOLEtex: Indole transport via diffusion (extracellular to periplasm) | Indole [extracellular space] <-> Indole [periplasm] | several | - | - | -
INDOLEt6: Indole transport out via proton antiport  periplasmexternal | H+ [periplasm] + Indole [periplasm] -> H+ [cytosol] + Indole [extracellular space] | several | - | (ttgA [PP_1386] and ttgB [PP_1385] and ttgC [PP_1384]) or (mlaF [PP_0958] and mlaE [PP_0959] and mlaD [PP_0960]) | -
INDOLEtpp: Indole transport diffusion   irreversible | Indole [periplasm] -> Indole [cytosol] | several | - | - | -
MXYLt5: M xylene  transport out via proton antiport  cytosolexternal | H+ [periplasm] + M-Xylene [cytosol] -> H+ [cytosol] + M-Xylene [extracellular space] | several | - | (ttgA [PP_1386] and ttgB [PP_1385] and ttgC [PP_1384]) or (mlaF [PP_0958] and mlaE [PP_0959] and mlaD [PP_0960]) | -
M_Xylt1: M xylene  outer membrane porin transport | M-Xylene [extracellular space] <-> M-Xylene [periplasm] | several | - | - | -
MXYLt6: M xylene transport out via proton antiport  periplasmexternal | H+ [periplasm] + M-Xylene [periplasm] -> H+ [cytosol] + M-Xylene [extracellular space] | several | - | (ttgA [PP_1386] and ttgB [PP_1385] and ttgC [PP_1384]) or (mlaF [PP_0958] and mlaE [PP_0959] and mlaD [PP_0960]) | -
M_XYLtpp: Passive diffusion | M-Xylene [periplasm] <-> M-Xylene [cytosol] | several | - | - | -
OXYLt5: O xylene transport out via proton antiport  cytosolexternal | H+ [periplasm] + O methyltoluene [cytosol] -> H+ [cytosol] + O methyltoluene [extracellular space] | several | - | (ttgA [PP_1386] and ttgB [PP_1385] and ttgC [PP_1384]) or (mlaF [PP_0958] and mlaE [PP_0959] and mlaD [PP_0960]) | -
O_Xylt1: O xylene  outer membrane porin transport | O methyltoluene [extracellular space] <-> O methyltoluene [periplasm] | several | - | - | -
OXYLt6: O xylene transport out via proton antiport  periplasmexternal | H+ [periplasm] + O methyltoluene [periplasm] -> H+ [cytosol] + O methyltoluene [extracellular space] | several | - | (ttgA [PP_1386] and ttgB [PP_1385] and ttgC [PP_1384]) or (mlaF [PP_0958] and mlaE [PP_0959] and mlaD [PP_0960]) | -
O_XYLtppi: Methyltoluene passive diffusion | O methyltoluene [periplasm] -> O methyltoluene [cytosol] | several | - | - | -
PB2abcpp: Lead  Pb2  ABC transporter  efflux  periplasm | ATP [cytosol] + H2O [cytosol] + Pb2 [cytosol] -> ADP [cytosol] + H+ [cytosol] + Pb2 [periplasm] + Phosphate [cytosol] | several | - | cadA-III [PP_5139] | -
PB2t6: Lead  Pb2  transport out via proton antiport  periplasmexternal | H+ [periplasm] + Pb2 [periplasm] -> H+ [cytosol] + Pb2 [extracellular space] | several | - | czcA-I [PP_0043] and czcB-I [PP_0044] and czcC-I [PP_0045] | -
PB2tex: Lead   Pb2  transport via diffusion  extracellular to periplasm | Pb2 [extracellular space] <-> Pb2 [periplasm] | several | - | - | -
PB2tpp: Lead transport diffusion | Pb2 [periplasm] -> Pb2 [cytosol] | several | - | - | -
PB2t5: Lead  Pb2  transport out via proton antiport  cytosolexternal | H+ [periplasm] + Pb2 [cytosol] -> H+ [cytosol] + Pb2 [extracellular space] | several | - | czcA-I [PP_0043] and czcB-I [PP_0044] and czcC-I [PP_0045] | -
PEAL2tabc: Phenylethylethanol abc transporter | ATP [cytosol] + H2O [cytosol] + Phenylethyl alcohol [periplasm] -> ADP [cytosol] + H+ [cytosol] + Phenylethyl alcohol [cytosol] + Phosphate [cytosol] | several | - | PP_2673 and PP_2676 | -
PEALtabc: Phenylethanol extrusiont via ABC system | ATP [cytosol] + H2O [cytosol] + Phenylethyl alcohol [cytosol] -> ADP [cytosol] + H+ [cytosol] + Phenylethyl alcohol [extracellular space] + Phosphate [cytosol] | several | - | PP_2669 and PP_2668 and PP_2667 | -
PEALtex: Phenylethanol transport difusion | Phenylethyl alcohol [extracellular space] <-> Phenylethyl alcohol [periplasm] | several | - | - | -
PHEME2abcpp: Protoheme transport via ABC system  periplasm to cytosol | ATP [cytosol] + H2O [cytosol] + Protoheme [periplasm] -> ADP [cytosol] + H+ [cytosol] + Protoheme [cytosol] + Phosphate [cytosol] | several | - | PP_4689 and hmuV [PP_4687] and PP_4688 and PP_4686 | -
PHEMEabcpp: Protoheme transport via ABC system (periplasm) | ATP [cytosol] + H2O [cytosol] + Protoheme [cytosol] -> ADP [cytosol] + H+ [cytosol] + Protoheme [periplasm] + Phosphate [cytosol] | several | 3.6.3.41 | ccmA [PP_4327] and ccmB [PP_4326] and ccmC [PP_4325] | -
PHEMEtiex: Protoheme transport irreversible out via diffusion (periplasm to extracellular) | Protoheme [periplasm] -> Protoheme [extracellular space] | several | - | - | -
PHEMEtonex: Heme ton dependend transport system  extracellular to periplasm | H+ [periplasm] + Protoheme [extracellular space] -> H+ [cytosol] + Protoheme [periplasm] | several | - | PP_1006 and (exbB [PP_5306] and exbD [PP_5307] and tonB [PP_5308]) | -
HEMEti: Heme transport via ABC system | ATP [cytosol] + H2O [cytosol] + Protoheme [extracellular space] -> ADP [cytosol] + H+ [cytosol] + Protoheme [cytosol] + Phosphate [cytosol] | several | 3.6.3.41 | ccmA [PP_4327] | -
PXYLt5: P xylene  transport out via proton antiport  cytosolexternal | H+ [periplasm] + P-methyltoluene [cytosol] -> H+ [cytosol] + P-methyltoluene [extracellular space] | several | - | (ttgA [PP_1386] and ttgB [PP_1385] and ttgC [PP_1384]) or (mlaF [PP_0958] and mlaE [PP_0959] and mlaD [PP_0960]) | -
P_Xylt1: P xylene  outer membrane porin transport | P-methyltoluene [extracellular space] <-> P-methyltoluene [periplasm] | several | - | - | -
PXYLt6: P xylene transport out via proton antiport  periplasmexternal | H+ [periplasm] + P-methyltoluene [periplasm] -> H+ [cytosol] + P-methyltoluene [extracellular space] | several | - | (ttgA [PP_1386] and ttgB [PP_1385] and ttgC [PP_1384]) or (mlaF [PP_0958] and mlaE [PP_0959] and mlaD [PP_0960]) | -
P_XYLtpp: P methyltoluene passive diffusion | P-methyltoluene [periplasm] -> P-methyltoluene [cytosol] | several | - | - | -
TNTep: 2 4 6 trinitrotoluene extrusion pump | H+ [periplasm] + 2 4 6 Trinitrotoluene [cytosol] -> H+ [cytosol] + 2 4 6 Trinitrotoluene [extracellular space] | several | - | PP_3425 and mexF [PP_3426] and oprN [PP_3427] | -
TNTtex: Trinitrotoluene transport via diffusion  extracellular to periplasm  irreversible | 2 4 6 Trinitrotoluene [extracellular space] -> 2 4 6 Trinitrotoluene [periplasm] | several | - | - | -
TNTtpp: Trinitrotoluene transport via diffusion  periplasm to cytosol  irreversible | 2 4 6 Trinitrotoluene [periplasm] -> 2 4 6 Trinitrotoluene [cytosol] | several | - | - | -
TOLt5: Toluene  transport out via proton antiport  cytosolexternal | H+ [periplasm] + Toluene [cytosol] -> H+ [cytosol] + Toluene [extracellular space] | several | - | (ttgA [PP_1386] and ttgB [PP_1385] and ttgC [PP_1384]) or (mlaF [PP_0958] and mlaE [PP_0959] and mlaD [PP_0960]) | -
TOLtex: Toluene  outer membrane porin transport | Toluene [extracellular space] <-> Toluene [periplasm] | several | - | pWW0_127 | -
TOLt6: Toluene transport out via proton antiport  periplasmexternal | H+ [periplasm] + Toluene [periplasm] -> H+ [cytosol] + Toluene [extracellular space] | several | - | (ttgA [PP_1386] and ttgB [PP_1385] and ttgC [PP_1384]) or (mlaF [PP_0958] and mlaE [PP_0959] and mlaD [PP_0960]) | -
TOLtpp: Toluene transport via diffusion | Toluene [periplasm] -> Toluene [cytosol] | several | - | - | -
TOLt7: Toluene  transport out via proton antiport  cytosolperiplasm | H+ [periplasm] + Toluene [cytosol] -> H+ [cytosol] + Toluene [periplasm] | several | - | PP_3588 | -
TTRCYCt2pp: Tetracycline transport | H+ [periplasm] + Tetracycline [periplasm] -> H+ [cytosol] + Tetracycline [cytosol] | several | - | - | -
TTRCYCt5: Tetracycline transport via TtgABC  system | H+ [periplasm] + Tetracycline [cytosol] -> H+ [cytosol] + Tetracycline [extracellular space] | several | - | (ttgA [PP_1386] and ttgB [PP_1385] and ttgC [PP_1384]) or (mlaF [PP_0958] and mlaE [PP_0959] and mlaD [PP_0960]) | -
TTRCYCtex: Tetracycline transport via diffusion (extracellular to periplasm) | Tetracycline [extracellular space] <-> Tetracycline [periplasm] | several | - | - | -
TTRCYCtpp: Tetracycline transport via TolC system | H+ [periplasm] + Tetracycline [periplasm] -> H+ [cytosol] + Tetracycline [extracellular space] | several | - | (ttgA [PP_1386] and ttgB [PP_1385] and ttgC [PP_1384]) or (mlaF [PP_0958] and mlaE [PP_0959] and mlaD [PP_0960]) | -
TTRCYCt7pp: Tetracycline Efflux  MSF | H+ [periplasm] + Tetracycline [cytosol] -> H+ [cytosol] + Tetracycline [periplasm] | several | - | PP_3588 | -
AGt3: Silver transport out via proton antiport | Silver [cytosol] + H+ [extracellular space] -> Silver [extracellular space] + H+ [cytosol] | several | - | czcC [PP_5385] and cusB [PP_5386] and cusA [PP_5387] and cusF [PP_5388] | -
AGtex: Copper  Ag  transport via diffusion  extracellular to periplasm | Silver [extracellular space] <-> Silver [periplasm] | several | - | - | -
AGtpp: Copper transport in via permease  no H | Silver [periplasm] -> Silver [cytosol] | several | - | - | -
CMt2ex: Chloramphenicol extrusion | Chloramphenicol [cytosol] + H+ [periplasm] -> Chloramphenicol [extracellular space] + H+ [cytosol] | several | - | (ttgA [PP_1386] and ttgB [PP_1385] and ttgC [PP_1384]) or (mlaF [PP_0958] and mlaE [PP_0959] and mlaD [PP_0960]) | -
CMtex: Chloramphenicol transport via diffusion (extracellular to periplasm) | Chloramphenicol [extracellular space] <-> Chloramphenicol [periplasm] | several | - | - | -
CMt2ppi: Chloramphenicol transport via diffusion  periplasm to cytosol | Chloramphenicol [periplasm] -> Chloramphenicol [cytosol] | several | - | - | -
CMtexabc: Chloramphenicol extrusion via ABC system | ATP [cytosol] + Chloramphenicol [cytosol] + H2O [cytosol] -> ADP [cytosol] + Chloramphenicol [extracellular space] + H+ [cytosol] + Phosphate [cytosol] | several | - | PP_2669 and PP_2668 and PP_2667 | -
CMtpp: Chloramphenicol transport via TolC system | Chloramphenicol [periplasm] + H+ [periplasm] -> Chloramphenicol [extracellular space] + H+ [cytosol] | several | - | (ttgA [PP_1386] and ttgB [PP_1385] and ttgC [PP_1384]) or (mlaF [PP_0958] and mlaE [PP_0959] and mlaD [PP_0960]) | -